EC 3.5.4.26, diaminohydroxyphosphoribosylaminopyrimidine deaminase (SABIO-RK enzyme)
Other names: 2,5-diamino-6-hydroxy-4-(5-phospho-D-ribosylamino)pyrimidine 2-aminohydrolase
Class: Hydrolases > Acting on carbon-nitrogen bonds, other than peptide bonds > In cyclic amidines

Reactions measured:
- H2O + 2,5-Diamino-6-hydroxy-4-(5'-phosphoribosylamino)-pyrimidine <-> NH3 + 5-Amino-6-(5'-phosphoribosylamino)uracil